Pathway figure: Signal transduction pathway of bitter (T2R), sweet (T1R2/3), and umami (T1R1/3) GPCRs in type II taste cells of the tongue
Paper: Taste Receptors in Innate Immunity. Robert J. Lee, et al. Cell Mol Life Sci. ;72(2):217-236. PMC4286424, F2
Automatic matches of the figure's words to Homo sapiens gene names (unchecked): TRPM5, CALHM1, PLCB2

Caption: Signal transduction pathway of bitter (T2R), sweet (T1R2/3), and umami (T1R1/3) GPCRs in type II taste cells of the tongue. As described in the text and reviewed in [,], ligand binding to taste GPCRs results in Ca2+signaling through two G-protein-coupled pathways. Gβγ activation of phospholipase C isoform β2 (PLCβ2) results in production of inositol 1,4,5-trisphosphate (IP3), which activates the IP3 receptor (IP3R), an intracellular ion channel that allows calcium (Ca2+) release from the intracellular endoplasmic reticulum (ER) calcium stores []. Simultaneously, Gα-gustducin activates phosophodiesterases (PDEs), which reduce the levels of cyclic-AMP (cAMP) and decrease protein kinase A (PKA) activity []. PKA can phosphorylate and inhibit the activity of the type III IP3R [,], the major IP3R isoform found in type II taste cells [–], thus reduction of PKA activity can enhance IP3R3-mediated calcium signaling. Calcium activates the plasma membrane-localized cation channel TRPM5 [,], causing depolarization of cellular membrane potential, activation of voltage-gated sodium (Na+) channels [], and generation of an action potential that results in ATP release [] through the CALHM1 ion channel [,] and subsequent purinergic neurotransmission of taste sensations.
